# SLC6A16
Organism: Homo sapiens
Identifier: Q9GZN6
Protein name: Orphan sodium- and chloride-dependent neurotransmitter transporter NTT5

Regulation collected from pathway and interaction resources:
- E2F4 (Transcription factor E2F4) regulates transcription of SLC6A16 [HTRIdb; PMID 17531812]

Intercellular roles and location: cell surface, receptor, transmembrane, transporter